Organism: Clostridium botulinum (strain 657 / Type Ba4)

Sub-pathway: phosphatidylethanolamine from CDP-diacylglycerol
Step 2 of 2: Phosphatidylserine decarboxylase proenzyme, gene psd (CLJ_B0027), UniProt C3KXS2, EC 4.1.1.65
  a 1,2-diacyl-sn-glycero-3-phospho-L-serine + H(+) = a 1,2-diacyl-sn-glycero-3-phosphoethanolamine + CO2 [RHEA:20828]
  Cofactors: pyruvate
  Location: Cell membrane; Peripheral membrane protein
  Evidence for the pathway: by sequence model

Pathway: phosphatidylethanolamine biosynthesis (phospholipid metabolism) in Clostridium botulinum (strain 657 / Type Ba4).
